MNXR169795: reaction in the MetaNetX namespace

Reaction: (9Z)-hexadecenoate (MNXM1107900) + H(+) (MNXM1) + 12-hydroxyoctadecanoate (MNXM97643) = 12-(9Z-hexadecenoyloxy)-octadecanoate (MNXM163106) + H2O (WATER)
Mass and charge balanced.

The same reaction in each source database:
- Rhea 52072: 12-(9Z-hexadecenoyloxy)-octadecanoate + H2O = 12-hydroxyoctadecanoate + (9Z)-hexadecenoate + H(+)
